Equation: daidzein + reduced [NADPH--hemoprotein reductase] + O2 = 2'-hydroxydaidzein + oxidized [NADPH--hemoprotein reductase] + H2O + H(+)
Left side:
- daidzein [daidzein(1−)]: CHEBI:77764; formula C15H9O4, charge -1; SMILES O=c1c(-c2ccc(O)cc2)coc2cc([O-])ccc12
- reduced [NADPH--hemoprotein reductase]: GENERIC:11964; reactive part FMNH2 (CHEBI:57618)
- O2 [dioxygen]: CHEBI:15379; formula O2, charge 0; SMILES O=O
Right side:
- 2'-hydroxydaidzein [2'-hydroxydaidzein(1−)]: CHEBI:77800; formula C15H9O5, charge -1; SMILES O=c1c(-c2ccc(O)cc2O)coc2cc([O-])ccc12
- oxidized [NADPH--hemoprotein reductase]: GENERIC:11965; reactive part FMN (CHEBI:58210)
- H2O [water]: CHEBI:15377; formula H2O, charge 0; SMILES O
- H(+) [hydron]: CHEBI:15378; formula H, charge 1; SMILES [H+]
Reaction SMILES (left to right): O=C1C(C2=CC=C(O)C=C2)=COC2=C1C=CC([O-])=C2.CC1=C(C)C=C2C(=C1)NC1=C(NC(=O)NC1=O)N2C[C@H](O)[C@H](O)[C@H](O)COP(=O)([O-])[O-].O=O>>O=C1C(C2=CC=C(O)C=C2O)=COC2=C1C=CC([O-])=C2.CC1=C(C)C=C2C(=C1)/N=C1/C(=O)[N-]C(=O)N=C1N2C[C@H](O)[C@H](O)[C@H](O)COP(=O)([O-])[O-].[H]O[H].[H+]
Status: approved, chemically balanced.
Specific form of: a 2'-unsubstituted isoflavone + reduced [NADPH--hemoprotein reductase] + O2 = a 2'-hydroxyisoflavone + oxidized [NADPH--hemoprotein reductase] + H2O + H(+) (RHEA:18849)

Literature: PMID:9790908

Enzyme classification: EC 1.14.14.90, isoflavone 2'-hydroxylase
Gene Ontology function: GO:0033773 isoflavone 2'-hydroxylase activity
Cross-references: MetaCyc RXN-4501; KEGG R06606
Rhea entry RHEA:53208.
